MNXR204980: reaction in the MetaNetX namespace

Reaction: Gemfibrozil glucuronide (MNXM167794) [side 1] = Gemfibrozil glucuronide (MNXM167794) [side 2]
Mass and charge balanced. Transport between compartments.
Compounds:
- Gemfibrozil glucuronide (MNXM167794; sabiorkM:24707), C21H30O9, charge 0, SMILES CC1=CC(OCCCC(C)(C)C(=O)O[C@@H]2O[C@H](C(=O)O)[C@@H](O)[C@H](O)[C@H]2O)=C(C)C=C1

The same reaction in each source database:
- VMH GMFL_GLCt: Gemfibrozil 1-O-Beta-Glucuronide [extracellular] => Gemfibrozil 1-O-Beta-Glucuronide [cytosol]
- VMH GMFL_GLCtex: Gemfibrozil 1-O-Beta-Glucuronide [extracellular] => Gemfibrozil 1-O-Beta-Glucuronide [periplasm]
